15-dehydro-prostaglandin E3 (cpd48108) in ModelSEED biochemistry

formula C20H27O5, charge -1, mass 347.43; SMILES CC/C=C\CC(=O)/C=C/[C@H]1[C@H](O)CC(=O)[C@@H]1C/C=C\CCCC(=O)[O-]; InChIKey MIQBRJSIFMYUMI-JDZYEVDGSA-M

Synonyms: (5Z,11alpha,13E,15S,17Z)-11-hydroxy-9,15-dioxoprosta-5,13,17-trien-1-oic acid; 15-keto-PGE3; 15-keto-prostaglandin E3

MetaCyc CPD-26013

Formed in:
- NAD + Prostaglandin E3 <=> NADH + H+ + 15-dehydro-prostaglandin E3 (rxn58626)
- NAD-P-OR-NOP + 15-dehydro-13,14-dihydro-prostaglandin E3 <=> H+ + NADH-P-OR-NOP + 15-dehydro-prostaglandin E3 (rxn59782)